Organism: Enterobacteriales
Source: RegPrecise 3
Regulator type: Transcription factor
Regulation mode: repressor (activator)
Genomes: Salmonella typhimurium LT2 (5 genes); Yersinia pestis KIM (7 genes); Edwardsiella tarda EIB202 (6 genes); Proteus mirabilis HI4320 (6 genes)
Most common sites: GATGAAGCTTTACTCCAAT, AACGGAGCAAAACTTCAAA, AATGGAGTTAAACTTCATT, AAAGGAGTTTAACTCCAAA, AATGGAGTTTTACTCCTTT, GATGGAGTATTGCTCCATA

Regulated gene orthologs, most conserved first:
- nanE (N-acetylmannosamine-6-phosphate 2-epimerase (EC 5.1.3.9)): 4 of 4 genomes (STM1129, y1459, ETAE_0521, PMI2978)
- siaR (Sialic acid utilization regulator, RpiR family): 3 of 4 genomes (STM1127, y1464, PMI2974)
- nanA (N-acetylneuraminate lyase (EC 4.1.3.3)): 3 of 4 genomes (y1458, ETAE_0928, PMI2973)
- nanK (N-acetylmannosamine kinase (EC 2.7.1.60)): 3 of 4 genomes (y1461, ETAE_0520, PMI2977)
- yhcH (Uncharacterized protein yhcH): 3 of 4 genomes (y1462, ETAE_0519, PMI2975)
- nanM (Sialic acid-induced transmembrane protein YjhT(NanM), possible mutarotase): 2 of 4 genomes (STM1130, ETAE_0932)
- nanC (N-acetylneuraminic acid outer membrane channel protein NanC): 2 of 4 genomes (STM1131, ETAE_0931)
- nanP (Predicted sialic acid transporter): 2 of 4 genomes (STM1128, PMI2976)
- nanT (Sialic acid transporter (permease) NanT): 1 of 4 genomes (y1465)

Regulog: SiaR - Enterobacteriales
Biological process: Sialic acid utilization
Effector: Glucosamine-6-phosphate
Regulator family: RpiR
